Equation: dihydrostreptomycin 6-phosphate + ATP = dihydrostreptomycin 3'alpha,6-bisphosphate + ADP + H(+)
Left side:
- dihydrostreptomycin 6-phosphate [dihydrostreptomycin 6-phosphate(1+)]: CHEBI:57797; formula C21H43N7O15P, charge 1; SMILES C[NH2+][C@@H]1[C@H](O[C@H]2[C@H](O[C@H]3[C@H](O)[C@@H](OP(=O)([O-])[O-])[C@H](NC(N)=[NH2+])[C@@H](O)[C@@H]3NC(N)=[NH2+])O[C@@H](C)[C@]2(O)CO)O[C@@H](CO)[C@H](O)[C@H]1O
- ATP [ATP(4−)]: CHEBI:30616; formula C10H12N5O13P3, charge -4; SMILES Nc1ncnc2c1ncn2[C@@H]1O[C@H](COP(=O)([O-])OP(=O)([O-])OP(=O)([O-])[O-])[C@@H](O)[C@H]1O
Right side:
- dihydrostreptomycin 3'alpha,6-bisphosphate [dihydrostreptomycin 3'α,6-bisphosphate(1−)]: CHEBI:58259; formula C21H42N7O18P2, charge -1; SMILES C[NH2+][C@@H]1[C@H](O[C@H]2[C@H](O[C@H]3[C@H](O)[C@@H](OP(=O)([O-])[O-])[C@H](NC(N)=[NH2+])[C@@H](O)[C@@H]3NC(N)=[NH2+])O[C@@H](C)[C@]2(O)COP(=O)([O-])[O-])O[C@@H](CO)[C@H](O)[C@H]1O
- ADP [ADP(3−)]: CHEBI:456216; formula C10H12N5O10P2, charge -3; SMILES Nc1ncnc2c1ncn2[C@@H]1O[C@H](COP(=O)([O-])OP(=O)([O-])[O-])[C@@H](O)[C@H]1O
- H(+) [hydron]: CHEBI:15378; formula H, charge 1; SMILES [H+]
Reaction SMILES (left to right): C[NH2+][C@@H]1[C@H](O[C@H]2[C@H](O[C@H]3[C@H](O)[C@@H](OP(=O)([O-])[O-])[C@H](NC(N)=[NH2+])[C@@H](O)[C@@H]3NC(N)=[NH2+])O[C@@H](C)[C@]2(O)CO)O[C@@H](CO)[C@H](O)[C@H]1O.NC1=NC=NC2=C1N=CN2[C@@H]1O[C@H](COP(=O)([O-])OP(=O)([O-])OP(=O)([O-])[O-])[C@@H](O)[C@H]1O>>C[NH2+][C@@H]1[C@H](O[C@H]2[C@H](O[C@H]3[C@H](O)[C@@H](OP(=O)([O-])[O-])[C@H](NC(N)=[NH2+])[C@@H](O)[C@@H]3NC(N)=[NH2+])O[C@@H](C)[C@]2(O)COP(=O)([O-])[O-])O[C@@H](CO)[C@H](O)[C@H]1O.NC1=NC=NC2=C1N=CN2[C@@H]1O[C@H](COP(=O)([O-])OP(=O)([O-])[O-])[C@@H](O)[C@H]1O.[H+]
Status: approved, chemically balanced.

Literature: PMID:4121456

Enzyme classification: EC 2.7.1.88, dihydrostreptomycin-6-phosphate 3'alpha-kinase
Gene Ontology function: GO:0047333 dihydrostreptomycin-6-phosphate 3'-alpha-kinase activity
Cross-references: MetaCyc 2.7.1.88-RXN; KEGG R03395
Rhea entry RHEA:16281.
